Reaction: S-adenosyl-L-homocysteine (MNXM1102167) + H(+) (MNXM1) + N1-methyladenine22 in tRNA (MNXM22223) = S-adenosyl-L-methionine (MNXM1363767) + an adenine22 in tRNA (MNXM22215)
Mass and charge balanced.
Compounds:
- S-adenosyl-L-homocysteine (MNXM1102167; chebi:57856), C14H20N6O5S, charge 0, SMILES NC1=NC=NC2=C1N=CN2[C@@H]1O[C@H](CSCC[C@H]([NH3+])C(=O)[O-])[C@@H](O)[C@H]1O
- H(+) (MNXM1; mnx:PROTON), H, charge 1, SMILES [H+]
- N1-methyladenine22 in tRNA (MNXM22223; metacycM:tRNA-Containing-N1-MethylAdenine-22), C11H13N5O10P2*2, charge -2, SMILES [*]OP(=O)([O-])OC[C@H]1O[C@@H](N2C=NC3=C2N=CN(C)C3=N)[C@H](O)[C@@H]1OP(=O)([O-])O[*]
- S-adenosyl-L-methionine (MNXM1363767; chebi:59789), C15H23N6O5S, charge 1, SMILES C[S+](CC[C@H]([NH3+])C(=O)[O-])C[C@H]1O[C@@H](N2C=NC3=C2N=CN=C3N)[C@H](O)[C@@H]1O
- an adenine22 in tRNA (MNXM22215; metacycM:tRNA-Adenine-22), C10H11N5O10P2*2, charge -2, SMILES [*]OP(=O)([O-])OC[C@H]1O[C@@H](N2C=NC3=C(N)N=CN=C32)[C@H](O)[C@@H]1OP(=O)([O-])O[*]

The same reaction in each source database:
- MetaCyc: S-adenosyl-L-methionine + an adenine22 in tRNA => N1-methyladenine22 in tRNA + S-adenosyl-L-homocysteine + H+
- ModelSEED: S-Adenosyl-L-methionine + tRNA-Adenine-22 = S-Adenosyl-homocysteine + H+ + tRNA-Containing-N1-MethylAdenine-22

Names: TrmK; RXN-12472.c; S-adenosyl-L-methionine:tRNA (adenine22-N1)-methyltransferase; Sp1610 (gene name); YqfN; tRNA (adenine22-N1)-methyltransferase; tRNA: m1A22 methyltransferase; tRNA (adenine(22)-N(1))-methyltransferase
EC numbers: 2.1.1.217 (tRNA (adenine(22)-N(1))-methyltransferase)
Source identifiers: MetaCyc RXN-12472, ModelSEED rxn22933
MetaNetX MNXR117581
